The ceRNA networks involved in the chemokine signaling pathway
Construction of competing endogenous RNA networks from paired RNA-seq data sets by pointwise mutual information. Chaowang Lan, et al. BMC Genomics. 2019;20(Suppl 9):943. PMC6929403, F2

Candidate Homo sapiens genes, from OCR of the figure and alias matching: CXCL2, CXCL9, PPBP, CXCL3, CXCL10, CCL11, CX3CL1, GNG11, PF4, GNG13
